Regulog: FadR - Vibrionales
Species: Vibrionales
Database: RegPrecise 3
Biological process: Fatty acid degradation
Effector: Palmitoyl-CoA; Oleoyl-CoA
Regulator family: GntR/Others
Regulator type: Transcription factor
Regulation mode: repressor (activator)
Genomes: Vibrio vulnificus CMCP6 (9 genes); Vibrio parahaemolyticus RIMD 2210633 (9 genes); Vibrio cholerae O1 biovar eltor str. N16961 (8 genes); Photobacterium profundum SS9 (8 genes); Vibrio fischeri ES114 (9 genes); Vibrio angustum S14 (8 genes); Vibrio salmonicida LFI1238 (9 genes); Vibrio shilonii AK1 (9 genes); Vibrio splendidus LGP32 (9 genes); Vibrio harveyi ATCC BAA-1116 (10 genes)
Most common sites: AAAAGGTTTGACCAGTT, AACTGGTTTGTCTAGTA, TACTGATCGGAGTTGTT, ATCAGGTCAGACCTCTT, CAATGGTCGGATTTGTA, AACTGGTCTAACCAGAA

Regulated gene orthologs, most conserved first:
- fadH (2,4-dienoyl-CoA reductase [NADPH] (EC 1.3.1.34)): 10 of 10 genomes (VV1_3132, VP2151, VC1993, PBPRA2594, VF_1642, VAS14_05978, VSAL_I2156, VSAK1_03494, VS_0938, VIBHAR_03043)
- fadE2 (Acyl-CoA dehydrogenase, short-chain specific (EC 1.3.99.2)): 10 of 10 genomes (VV1_1896, VP2289, VC2231, PBPRA2915, VF_1932, VAS14_00423, VSAL_I2395, VSAK1_07334, VS_2322, VIBHAR_03204)
- fadB (Enoyl-CoA hydratase (EC 4.2.1.17)): 10 of 10 genomes (VV1_0981, VP0030, VC2758, PBPRA0064, VF_0025, VAS14_22297, VSAL_I2974, VSAK1_12702, VS_0041, VIBHAR_00460)
- fadA (3-ketoacyl-CoA thiolase (EC 2.3.1.16)): 10 of 10 genomes (VV1_0982, VP0029, VC2759, PBPRA0063, VF_0024, VAS14_22302, VSAL_I2973, VSAK1_12697, VS_0040, VIBHAR_00459)
- fadI (3-ketoacyl-CoA thiolase (EC 2.3.1.16)): 9 of 10 genomes (VV1_1975, VP2209, PBPRA0961, VF_1811, VAS14_17336, VSAL_I2268, VSAK1_03244, VS_0864, VIBHAR_03121)
- fadL (Long-chain fatty acid transport protein): 9 of 10 genomes (VV1_1972, VC1043, PBPRA0958, VF_1812, VAS14_17316, VSAL_I2269, VSAK1_03229, VS_0861, VIBHAR_03124)
- fabA (3-hydroxydecanoyl-[acyl-carrier-protein] dehydratase (EC 4.2.1.60)): 8 of 10 genomes (VV1_2629, VP1591, VC1483, PBPRA1773, VAS14_02868, VSAL_I1556, VS_1429, VIBHAR_02332)
- fadJ (Enoyl-CoA hydratase (EC 4.2.1.17)): 8 of 10 genomes (VV1_1976, VP2208, PBPRA0962, VF_1810, VAS14_17341, VSAK1_03249, VS_0865, VIBHAR_03120)
- plsB (Glycerol-3-phosphate acyltransferase (EC 2.3.1.15)): 8 of 10 genomes (VV1_1165, VP2947, VC0093, VF_2443, VSAL_I2894, VSAK1_12467, VS_3009, VIBHAR_00269)
- VC2105 (Thioesterase/thiol ester dehydrase-isomerase): 6 of 10 genomes (VP0834, VC2105, VF_0811, VSAL_I0834, VSAK1_10623, VIBHAR_01340)
